Ortholog: spore photoproduct lyase
KEGG ortholog K03716
Symbol: splB
EC: 4.1.99.14

[Functional classification]
* KEGG Orthology (KO) > Not Included in Pathway or Brite > Unclassified: metabolism > Enzymes with EC numbers
* Enzymes > 4. Lyases > 4.1  Carbon-carbon lyases > 4.1.99  Other carbon-carbon lyases > 4.1.99.14  spore photoproduct lyase

[Genes in model organisms]
* Bacillus subtilis subsp. subtilis 168: splB

[Cross-references]
* COG: COG1533

[References]
* Chandor A et al. Dinucleotide spore photoproduct, a minimal substrate of the DNA repair spore photoproduct lyase enzyme from Bacillus subtilis. J Biol Chem 281:26922-31 (2006) PMID:16829676
